Data on one enzyme class from the literature (BRENDA)

Reaction and mechanism:
- phylloquinone + reduced acceptor + O2 = 2,3-epoxyphylloquinone + acceptor + H2O (K218 is the essential base that deprotonates AH2 to initiate he reaction); Leptospira interrogans [Rishavy 2006]
- phylloquinone + reduced acceptor + O2 = 2,3-epoxyphylloquinone + acceptor + H2O (enzyme has two distinct functions: vitamin K epoxidation and gamma-glutamyl carboxylation); Bos taurus [Roth 1995, Sugiura 1996]
- phylloquinone + reduced acceptor + O2 = 2,3-epoxyphylloquinone + acceptor + H2O (enzyme linked to the vitamin K dependent carboxylation system); Rattus norvegicus, Bos taurus [Suttie 1980, DeMetz 1982]
- phylloquinone + reduced acceptor + O2 = 2,3-epoxyphylloquinone + acceptor + H2O (propeptide and glutamate-containing substrates bound to the vitamin K-dependent carboxylase convert its vitamin K epoxidase function from an inactive to an active state); Bos taurus [Sugiura 1997]
- phylloquinone + reduced acceptor + O2 = 2,3-epoxyphylloquinone + acceptor + H2O (vitamin K-dependent carboxylase activity and vitamin K epoxidase activity are properties of the same protein); Bos taurus [Hubbard 1989]

Natural substrates and products:
- phylloquinone + electron donor + O2 -> 2,3-epoxyphylloquinone + oxidized electron + H2O; Rattus norvegicus, Bos taurus, Homo sapiens [Willingham 1974, Suttie 1980, DeMetz 1982, Larson 1978, Sadowski 1977, Wallin 1982, Roth 1995, Sugiura 1996, Sugiura 1997, Itoh 2000]
- phylloquinone + reduced acceptor + O2 -> 2,3-epoxyphylloquinone + acceptor + H2O; Homo sapiens [Brunner-Ziegler 2014]

Substrates and products:
- NADH or NADPH, if reduced pyridine nucleotides are provided, no cytosolic component is required; Rattus norvegicus [Suttie 1980, Sadowski 1977]
- electron donor: NADH; Rattus norvegicus, Homo sapiens [Suttie 1980, Itoh 2000]
- electron donor: NADPH; Rattus norvegicus [Willingham 1974, Larson 1978]
- enzyme shows epoxidase, but no carboxylase activity. In the absence of glutamine, the enzyme shows unfettered epoxidation; Leptospira interrogans [Rishavy 2005]
- Phe-Leu-Glu-Glu-Leu + reduced acceptor + O2 -> ?; Bos taurus [Hubbard 1989]
- phylloquinone + electron donor + O2 -> 2,3-epoxyphylloquinone + oxidized electron donor + H2O; Rattus norvegicus, Bos taurus, Homo sapiens [Willingham 1974, DeMetz 1982, Larson 1978, Sadowski 1977, Wallin 1982, Roth 1995, Sugiura 1996, Sugiura 1997, Itoh 2000]
- phylloquinone + electron donor + O2 -> 2,3-epoxyphylloquinone + oxidized electron donor + H2O (vitamin K1, enzyme involved in vitamin K dependent prothrombin synthesis); Rattus norvegicus [Suttie 1980]

Cofactors:
- NADH; Rattus norvegicus, Homo sapiens [Suttie 1980, Sadowski 1977, Itoh 2000]
- NADPH; Rattus norvegicus [Willingham 1974, Suttie 1980, Larson 1978, Sadowski 1977]

Metals and ions:
- Mn2+; Rattus norvegicus [McTigue 1986]

Activators (+):
- DTT; Rattus norvegicus [McTigue 1986]
- glutamate-containing substrates (bound to the vitamin K-dependent carboxylase converts its vitamin K epoxidase function from an inactive to an active state); Bos taurus [Sugiura 1997]
- Mn2+ (activating effect is limited to peptide substrate with vicinal glutamyl residues); Rattus norvegicus [McTigue 1986]
- propeptide (bound to the vitamin K-dependent carboxylase converts its vitamin K epoxidase function from an inactive to an active state); Bos taurus [Sugiura 1997]

Inhibitors (-):
- CN- no inhibitor; Bos taurus [DeMetz 1982]
- no inhibitors: CO and CN-; Rattus norvegicus [Willingham 1974]
- 2-chloro-3-phytyl-1,4-naphthoquinone; Rattus norvegicus [Sadowski 1977]
- glutathione peroxidase (competitive inhibitor); Rattus norvegicus [Larson 1978]
- H2O2; Rattus norvegicus [Larson 1978]
- Tetrachloro-4-pyridinol; Rattus norvegicus [Sadowski 1977]

KM:
- 0.08 mM for O2; Rattus norvegicus [McTigue 1986]

kcat:
- 0.00667 s-1 for Phe-Leu-Glu-Glu-Leu; Bos taurus [Hubbard 1989]

Specific activity:
- high value in the early prenatal perod of 10-30 gestational weeks; Homo sapiens [Itoh 2000]
- maximum enzyme activity requires both the microsomal and the soluble fraction; Rattus norvegicus [Willingham 1974]
- 0.00077-0.00088 µmol/min/mg; Bos taurus [DeMetz 1982]
- 0.00466 µmol/min/mg; Bos taurus [Hubbard 1989]

Localisation:
- cytosol; Rattus norvegicus [Willingham 1974]
- microsome; Rattus norvegicus, Bos taurus [Willingham 1974, Suttie 1980, DeMetz 1982, Larson 1978, Sadowski 1977, Wallin 1982, McTigue 1986, Hubbard 1989]
- microsome (microsomal recombinant protein preparation from chinese hamster ovary cells); Bos taurus [Sugiura 1997]
- microsome (solubilized microsomal recombinant protein preparation from baculovirus-infected Spodoptera frugiperda cells); Bos taurus [Roth 1995]

Source tissue:
- liver; Rattus norvegicus, Bos taurus [Willingham 1974, Suttie 1980, DeMetz 1982, Larson 1978, Sadowski 1977, Wallin 1982, McTigue 1986, Hubbard 1989, Roth 1995, Sugiura 1996]
- liver (obtained at autopsy); Homo sapiens [Itoh 2000]

Variants:
- H160A (94% of wild-type activity); Leptospira interrogans [Rishavy 2006]
- H287A (163% of wild-type activity); Leptospira interrogans [Rishavy 2006]
- H381A (142% of wild-type activity); Leptospira interrogans [Rishavy 2006]
- K218A (no residual activity, but exogenous amines restore activity and its degree depends on the basicity of the amine); Leptospira interrogans [Rishavy 2006]

Subunits:
- x * 77000, SDS-PAGE; Bos taurus [Hubbard 1989]
- x * 94000, SDS-PAGE, wild type enzyme; Bos taurus [Roth 1995, Sugiura 1997]

Molecular weight:
- 77000 Da (x * 77000, SDS-PAGE); Bos taurus [Hubbard 1989]
- 94000 Da (x * 94000, SDS-PAGE, wild type enzyme); Bos taurus [Roth 1995, Sugiura 1997]

Temperature optimum:
- 17 °C (enzyme assay); Rattus norvegicus [McTigue 1986]
- 25 °C (enzyme assay); Bos taurus [Roth 1995, Sugiura 1996, Sugiura 1997]
- 27 °C; Rattus norvegicus [Larson 1978, Wallin 1982]
- 27 °C (enzyme assay); Rattus norvegicus [Suttie 1980, Sadowski 1977]
- 37 °C (enzyme assay); Rattus norvegicus [Willingham 1974]

Stability:
- preincubation for 15 min at 37°C results in an almost complete inhibition of the epoxidation; Rattus norvegicus [Sadowski 1977]
- stable for several days when left on ice, freezing and thawing destroys the activity; Rattus norvegicus [Wallin 1982]

Storage:
- -20°C, lyophilized, stable for up to 1 month; Rattus norvegicus [McTigue 1986]
- -80°C, 20% glycerol; Bos taurus [Sugiura 1996, Sugiura 1997]
- -80°C, soluble enzyme preparation, at least 5% glycerol, stable to multiple freeze and thaw cycles; Bos taurus [Roth 1995]

Cloning:
- expressed in chinese hamster ovary cells CHO-Dukx-B11; Bos taurus [Sugiura 1997]
- wild-type and mutants of bovine enzyme species expressed in baculovirus-infected Spodoptera frugiperda cells; Bos taurus [Roth 1995]
- wild-type and mutants of bovine enzyme species expressed in chinese hamster ovary cells CHO-Dukx-B11; Bos taurus [Sugiura 1996]

Purification:
- partially; Rattus norvegicus, Bos taurus [Wallin 1982, Hubbard 1989, Roth 1995]

Enzyme: EC 1.14.99.20: phylloquinone monooxygenase (2,3-epoxidizing).
Synonyms: epoxidase, phylloquinone, oxygenase, phylloquinone mono- (2,3-epoxidizing), phylloquinone epoxidase, vitamin K 2,3-epoxidase, vitamin K epoxidase
Protein:
- Bos taurus, Rattus norvegicus, Leptospira interrogans, Homo sapiens [DeMetz 1982, McTigue 1986, Hubbard 1989, Roth 1995, Sugiura 1996, Sugiura 1997, Rishavy 2006, Rishavy 2005, Brunner-Ziegler 2014]
- 7- to 10-day old rats; Rattus norvegicus [Larson 1978]
- Holtzman strain, male rats; Rattus norvegicus [Sadowski 1977]
- Holtzman strain, male rats; 250-300 g; Rattus norvegicus [Wallin 1982]
- Sprague-Dawley strain, fasted male rats, 250 - 350 g; Rattus norvegicus [Suttie 1980]
- fetus, neonate, 1-18 years; Homo sapiens [Itoh 2000]
- rats of a Sprague-Dawley-derived strain, 8-10 weeks old male and female rats; homozygous warfarin-resistent rats; Rattus norvegicus [Willingham 1974]
Names used:
- vitamin K epoxide reductase complex subunit 1; Homo sapiens [Brunner-Ziegler 2014]
- VKORC1; Homo sapiens [Brunner-Ziegler 2014]

References:
[Willingham 1974] Willingham, A.K.; Matschiner, J.T. Changes in phylloquinone epoxidase activity related to prothrombin synthesis and microsomal clotting activity in the rat (1974), Biochem. J., 140, 435-441.
[Suttie 1980] Suttie, J.W.; Geweke, L.O.; Martin, S.L.; Willingham, A.K. Vitamin K epoxidase: dependence of epoxidase activity on substrates of the vitamin K-dependent carboxylation reaction (1980), FEBS Lett., 109, 267-270.
[DeMetz 1982] DeMetz, M.; Soute, B.A.M.; Hemker, H.C.; Vermeer, C. The inhibition of vitamin K-dependent carboxylase by cyanide (1982), FEBS Lett., 137, 253-256.
[Larson 1978] Larson, A.E.; Suttie, J.W. Vitamin K-dependent carboxylase: evidence for a hydroperoxide intermediate in the reaction (1978), Proc. Natl. Acad. Sci. USA, 75, 5413-5416.
[Sadowski 1977] Sadowski, J.A.; Schnoes, H.K.; Suttie, J.W. Vitamin K epoxidase: properties and relationship to prothrombin synthesis (1977), Biochemistry, 16, 3856-3863.
[Wallin 1982] Wallin, R.; Suttie, J.W. Vitamin K-dependent carboxylase: evidence for cofractionation of carboxylase and epoxidase activities, and for carboxylation of a high-molecular-weight microsomal protein (1982), Arch. Biochem. Biophys., 214, 155-163.
[McTigue 1986] McTigue, J.J.; Suttie, J.W. Oxygen dependence of vitamin K-dependent carboxylase and vitamin K epoxidase (1986), FEBS Lett., 200, 71-75.
[Hubbard 1989] Hubbard, B.R.; Ulrich, M.M.W.; Jacobs, M.; Vermeer, C.; Walsh, C.; Furie, B.; Furie, B.C. Vitamin K-dependent carboxylase: affinity purification from bovine liver by using a synthetic propeptide containing the gamma-carboxylation recognition site (1989), Proc. Natl. Acad. Sci. USA, 86, 6893-6897.
[Roth 1995] Roth, D.A.; Whirl, M.L.; Velazquez-Estades, L.J.; Walsh, C.T.; Furie, B.; Furie, B.C. Mutagenesis of vitamin K-dependent carboxylase demonstrates a carboxyl terminus-mediated interaction with vitamin K hydroquinone (1995), J. Biol. Chem., 270, 5305-5311.
[Sugiura 1996] Sugiura, I.; Furie, B.; Walsh, C.T.; Furie, B.C. Profactor IX propeptide and glutamate substrate binding sites on the vitamin K-dependent carboxylase identified by site-directed mutagenesis (1996), J. Biol. Chem., 271, 17837-17844.
[Sugiura 1997] Sugiura, I.; Furie, B.; Walsh, C.T.; Furie, B.C. Propeptide and glutamate-containing substrates bound to the vitamin K-dependent carboxylase convert its vitamin K epoxidase function from an inactive to an active state (1997), Proc. Natl. Acad. Sci. USA, 94, 9069-9074.
[Itoh 2000] Itoh, S.; Onishi, S. Developmental changes of vitamin K epoxidase and reductase activities involved in the vitamin K cycle in human liver (2000), Early Hum. Dev., 57, 15-23.
[Rishavy 2006] Rishavy, M.A.; Hallgren, K.W.; Yakubenko, A.V.; Shtofman, R.L.; Runge, K.W.; Berkner, K.L. Bronsted analysis reveals Lys218 as the carboxylase active site base that deprotonates vitamin K hydroquinone to initiate vitamin K-dependent protein carboxylation (2006), Biochemistry, 45, 13239-13248.
[Rishavy 2005] Rishavy, M.A.; Hallgren, K.W.; Yakubenko, A.V.; Zuerner, R.L.; Runge, K.W.; Berkner, K.L. The vitamin K-dependent carboxylase has been acquired by Leptospira pathogens and shows altered activity that suggests a role other than protein carboxylation (2005), J. Biol. Chem., 280, 34870-34877.
[Brunner-Ziegler 2014] Brunner-Ziegler, S.; Jilma, B.; Magirr, D.; Sunder-Plassmann, R.; Giurgea, G.A.; Hammer, A.; Margeta, C.; Brunner, M.; Koppensteiner, R.; Mannhalter, C. Influence of proton pump inhibitors and VKORC1 mutations on CYP2C9-mediated dose requirements of vitamin K antagonist therapy a pilot study (2014), Br. J. Haematol., 167, 547-553 .